Organism: Yersinia enterocolitica

Sub-pathway: lipid IV(A) from (3R)-3-hydroxytetradecanoyl-[acyl-carrier-protein] and UDP-N-acetyl-alpha-D-glucosamine
Step 1 of 6: Acyl-[acyl-carrier-protein]--UDP-N-acetylglucosamine O-acyltransferase, gene lpxA, UniProt P32201, EC 2.3.1.129
  a (3R)-hydroxyacyl-[ACP] + UDP-N-acetyl-alpha-D-glucosamine = a UDP-3-O-[(3R)-3-hydroxyacyl]-N-acetyl-alpha-D-glucosamine + holo-[ACP] [RHEA:67812]
  Location: Cytoplasm
  Evidence for the pathway: by sequence model
Step 3 of 6: UDP-3-O-(3-hydroxymyristoyl)glucosamine N-acyltransferase, gene lpxD, UniProt P32203, EC 2.3.1.191
  a UDP-3-O-[(3R)-3-hydroxyacyl]-alpha-D-glucosamine + a (3R)-hydroxyacyl-[ACP] = a UDP-2-N,3-O-bis[(3R)-3-hydroxyacyl]-alpha-D-glucosamine + holo-[ACP] + H(+) [RHEA:53836]
  UDP-3-O-[(3R)-3-hydroxytetradecanoyl]-alpha-D-glucosamine + (3R)-hydroxytetradecanoyl-[ACP] = UDP-2-N,3-O-bis[(3R)-3-hydroxytetradecanoyl]-alpha-D-glucosamine + holo-[ACP] + H(+) [RHEA:17817]
  Evidence for the pathway: by sequence model

Pathway: lipid IV(A) biosynthesis (glycolipid biosynthesis) in Yersinia enterocolitica.
